Molecular and cellular mechanisms in diabetic heart failure: Potential therapeutic targets
Molecular and cellular mechanisms in diabetic heart failure: Potential therapeutic targets. Misganaw Asmamaw Mengstie, et al. Front Endocrinol (Lausanne). 2022;13:947294. PMC9478122, F1

Overview of glucose and fatty acids metabolism in a healthy heart: The glucose transporters GLUT1 and GLUT4 are responsible for glucose uptake into the cardiomyocyte. Once inside the cell, glucose is then phosphorylated to Glucose-6-P. Glucose-6-P is the common intermediate for HMP, HBP, or pyruvate through glycolysis. Pyruvate is then interred to the mitochondria, where it is decarboxylated to acetyl-CoA. Fatty acid transporters (FAT/CD36) transfer non-esterified fatty acids into the cell. Fatty acyl-CoA is formed by intracellular fatty acid activator enzymes and can either be esterified into TAG or reach the mitochondria. Fatty acyl-CoA from mitochondria enters the β-oxidation pathway, where it is converted to acetyl-CoA. Glucose or fatty acid-derived acetyl-CoA enters the TCA cycle, where it undergoes ETC, oxidative phosphorylation, and ATP formation.
